Organism: Homo sapiens
Source: CORUM
Cell line: THP-1 cell
Purification: coimmunoprecipitation
Reference: PMID 12191486

Subunits (4):
- CASP1 (caspase 1): Caspase-1
- CASP5 (caspase 5): Caspase-5
- NLRP1 (NLR family pyrin domain containing 1): NACHT, LRR and PYD domains-containing protein 1
- PYCARD (PYD and CARD domain containing): Apoptosis-associated speck-like protein containing a CARD

Complex: NLRP1 inflammasome (CASP5)
PYCARD recruits CASP1 and the C-terminal CARD domain of NALP1 recruits and activates CASP5. (PMID:15030775)
Synonyms: NALP1 inflammasome
Functions: pattern recognition receptor signaling pathway; response to lipopolysaccharide; positive regulation of interleukin-1 beta production; response to dsRNA; innate immune response; positive regulation of inflammatory response; defense response to virus; canonical inflammasome complex; NLRP1 inflammasome complex; cytokine precursor processing; positive regulation of pyroptotic inflammatory response
